Pathway figure: MicroRNA Dysregulation in the Spinal Cord following Traumatic Injury
Paper: MicroRNA Dysregulation in the Spinal Cord following Traumatic Injury. Mónica Yunta, et al. PLoS One. 2012;7(4):e34534. PMC3325277, F7

Caption: Each node represents molecules (microRNAs, gene) and the biological relationship between two nodes is represented as a line. These networks include microRNAs with expression changes obtained by comparison of the injury 7dpo group (LS7) with respectively non-injured control group (CT)(network 1 and 2), Sham 7dpo group (SH7)(network3) and injury 1dpo (LS1) (network4). The top four functions associated with networks are (A) Inflammatory Disease, Cell Morphology, Cellular Assembly and Organization, (B) Organismal Injury and Abnormalities, Cardiac Damage, Cardiovascular Disease, (C) Nervous System Development and Function, Tissue Morphology, Cellular Development and (D) Cell Death, Nervous System Development and Function, Cellular Function and Maintenance.
